MNXR197574: imidazole-4-acetate,NADH:oxygen oxidoreductase (5-hydroxylating)

Reaction: NADH (MNXM10) + H(+) (MNXM1) + imidazole-4-acetate (MNXM728089) + O2 (MNXM735438) = Imidazolone acetate (MNXM1371171) + NAD(+) (MNXM8) + H2O (WATER)
Mass and charge balanced.
Compounds:
- NADH (MNXM10; chebi:57945), C21H27N7O14P2, charge -2, SMILES NC(=O)C1=CN([C@@H]2O[C@H](COP(=O)([O-])OP(=O)([O-])OC[C@H]3O[C@@H](N4C=NC5=C4N=CN=C5N)[C@H](O)[C@@H]3O)[C@@H](O)[C@H]2O)C=CC1
- H(+) (MNXM1; mnx:PROTON), H, charge 1, SMILES [H+]
- imidazole-4-acetate (MNXM728089; chebi:57969), C5H5N2O2, charge -1, SMILES O=C([O-])CC1=CNC=N1
- O2 (MNXM735438; chebi:15379), O2, charge 0, SMILES O=O
- Imidazolone acetate (MNXM1371171; seedM:cpd03055), C5H5N2O3, charge -1, SMILES O=C([O-])CC1=NCNC1=O
- NAD(+) (MNXM8; chebi:57540), C21H26N7O14P2, charge -1, SMILES NC(=O)C1=CC=C[N+]([C@@H]2O[C@H](COP(=O)([O-])OP(=O)([O-])OC[C@H]3O[C@@H](N4C=NC5=C4N=CN=C5N)[C@H](O)[C@@H]3O)[C@@H](O)[C@H]2O)=C1
- H2O (WATER; mnx:WATER), H2O, charge 0, SMILES [H]O[H]
EC numbers: 1.14.13.5 (imidazoleacetate 4-monooxygenase)

The same reaction in each source database:
- ModelSEED rxn02854 (imidazole-4-acetate,NADH:oxygen oxidoreductase (5-hydroxylating); 4-imidazoleacetate,NADH:oxygen oxidoreductase (5-hydroxylating); R04066; imidazoleacetate 4-monooxygenase; imidazoleacetate hydroxylase; imidazoleacetic hydroxylase; imidazoleacetic monooxygenase): NADH + O2 + H+ + 4-Imidazoleacetate = H2O + NAD + Imidazolone acetate
- ModelSEED rxn32671 (imidazole-4-acetate,NADH:oxygen oxidoreductase (5-hydroxylating); 4-imidazoleacetate,NADH:oxygen oxidoreductase (5-hydroxylating); imidazoleacetate 4-monooxygenase; imidazoleacetate hydroxylase; imidazoleacetic hydroxylase; imidazoleacetic monooxygenase; rxn795_p): NADH + O2 + H+ + 4-Imidazoleacetate = H2O + NAD + Imidazolone acetate
- ModelSEED rxn32672 (imidazole-4-acetate,NADH:oxygen oxidoreductase (5-hydroxylating); 4-imidazoleacetate,NADH:oxygen oxidoreductase (5-hydroxylating); imidazoleacetate 4-monooxygenase; imidazoleacetate hydroxylase; imidazoleacetic hydroxylase; imidazoleacetic monooxygenase; rxn795_m): NADH + O2 + H+ + 4-Imidazoleacetate = H2O + NAD + Imidazolone acetate
